# Deoxyribose-phosphate aldolase (gene DEOC, UniProt Q1J4Z3, HMDBP12280); also called DERA, 2-deoxy-D-ribose 5-phosphate aldolase, Phosphodeoxyriboaldolase, Deoxyriboaldolase

Organism: Streptococcus pyogenes MGAS10750
EC: 4.1.2.4
Specific function: Catalyzes a reversible aldol reaction between acetaldehyde and D-glyceraldehyde 3-phosphate to generate 2-deoxy-D-ribose 5-phosphate.
Domains: DeoC (PF01791)

## Associated metabolites
2-Deoxy-D-ribose

## Pathways
2-deoxy-D-ribose 1-phosphate degradation; pentose phosphate pathway

## Gene Ontology
Biological process: carbohydrate catabolic process; deoxyribonucleotide catabolic process; deoxyribose phosphate catabolic process
Cellular component: cytoplasm
Molecular function: deoxyribose-phosphate aldolase activity

## References
PMID 16636287